CTSH
Organism: Homo sapiens
Modification: cleavage
Protein name: Pro-cathepsin H

Substrates and sites (the sources may list a subunit or partner of the modifying enzyme):
- BGLAP: Gly58 [HPRD, SIGNOR; PMID 9076588]; Arg94 [HPRD; PMID 9076588]